MNXR182475: RXN-9703.c.araexp.NADP_NADPH

Reaction: (9Z,12Z)-octadecadienoate + 2 H(+) + O2 + NADPH = (+)-vernolic acid + NADP(+) + H2O
Mass and charge balanced.
Compounds:
- (9Z,12Z)-octadecadienoate (MNXM1108069; chebi:30245), C18H31O2, charge -1, SMILES CCCCC/C=C\C/C=C\CCCCCCCC(=O)[O-]
- H(+) (MNXM1; mnx:PROTON), H, charge 1, SMILES [H+]
- O2 (MNXM735438; chebi:15379), O2, charge 0, SMILES O=O
- NADPH (MNXM738702; chebi:57783), C21H26N7O17P3, charge -4, SMILES NC(=O)C1=CN([C@@H]2O[C@H](COP(=O)([O-])OP(=O)([O-])OC[C@H]3O[C@@H](N4C=NC5=C4N=CN=C5N)[C@H](OP(=O)([O-])[O-])[C@@H]3O)[C@@H](O)[C@H]2O)C=CC1
- (+)-vernolic acid (MNXM30177; chebi:27706), C18H32O3, charge 0, SMILES CCCCC[C@H]1O[C@H]1C/C=C\CCCCCCCC(=O)O
- NADP(+) (MNXM5; chebi:58349), C21H25N7O17P3, charge -3, SMILES NC(=O)C1=CC=C[N+]([C@@H]2O[C@H](COP(=O)([O-])OP(=O)([O-])OC[C@H]3O[C@@H](N4C=NC5=C4N=CN=C5N)[C@H](OP(=O)([O-])[O-])[C@@H]3O)[C@@H](O)[C@H]2O)=C1
- H2O (WATER; mnx:WATER), H2O, charge 0, SMILES [H]O[H]
EC numbers: 1.14.13.-

The same reaction in each source database:
- ModelSEED rxn37801 (RXN-9703.c.araexp.NADP_NADPH): NADPH + O2 + H+ + Linoleate = H2O + NADP + (+)-vernolate
